Candidate Homo sapiens genes, from OCR of the figure and alias matching: TNFRSF1A, AKT1, MAPK8, CASP5, TNF, MAPK10, MAPK11, AKT3, MAPK3, MAPK12, MAPK1, KLF4, AKT2, NCF1, SERPINA4, PIK3CA, PIK3R3, NCF2, MAPK13, MAPK14, CASP6, CASP8, CASP9, CASP10, CASP7, PIK3CD, PIK3CG, MAPK9, CASP2, CASP3, CASP4, NFKB1, CASP1, ATF1, BCL2L11, CASP14, CHUK, PIK3R6, PIK3R5, PIK3R4, IKBKG, PIK3CB, IKBKB, CASP12, NOS3

Caption: Kallistatin inhibits oxidative stress, inflammation and apoptosis through inhibiting TNF-α signaling and promotes NO production through eNOS stimulation. Kallistatin blocks TNF-α signaling through competitive binding to TNFR. This inhibits downstream signaling pathways that are activated by TNF-α, such as IκB/NF-κB and p38 MAPK pathway, which activate many pro-inflammatory and pro-angiogenic markers, such as TNF-α, VEGF, interleukins, MCP-1, MMPs and adhesion molecules. Kallistatin also inhibits TNF-α induces oxidative stress and the caspase cascade to induce apoptosis through TNFR-1. Alternatively, kallistatin is able to directly inhibit NADPH oxidase activity to attenuate ROS production, as well as activating eNOS through KLF4 to produce NO, which neutralizes ROS []. Abbreviations: endo-PC-endothelial progenitor cell, HUVEC-human umbilical vein endothelial cell, TNF-α-tumor necrosis factor alpha. Abbreviations: Akt/PKB—protein kinase B; ATF1—activating transcription factor 1; Bim—Bcl2 binding protein; eNOS—endothelial nitric oxide synthase; IκB—inhibitor of nuclear factor κ B; IKK—IκB kinase; JNK—c-Jun N-terminal kinase; KLF4—kruppel like factor 4; MAPK—mitogen activated protein kinase; MKK—MAPK kinase; NADPH—nicotinamide adenine dinucleotide phosphate; NF-κB—nuclear factor κB; NO—nitric oxide; P—phosphorylation; PI3K—phosphoinositide 3 kinase; ROS—reactive oxygen species; TNF-α—tumor necrosis factor alpha; TNFR—TNF-α receptor. The blue arrow lines indicate promotional activity; the red stop lines indicate inhibiting activity; the red dashed cross indicates degradation.
Paper: The Potential Role of Kallistatin in the Development of Abdominal Aortic Aneurysm. Jiaze Li, et al. Int J Mol Sci. 2016 Aug;17(8):1312. PMC5000709, Figure 1
Pathway figure: Kallistatin inhibits oxidative stress, inflammation and apoptosis through inhibiting TNFA signaling and promotes NO production through eNOS stimulation
